D-Lactaldehyde (cpd00693) in ModelSEED biochemistry

formula C3H6O2, charge 0, mass 74.0; SMILES C[C@@H](O)C=O; InChIKey BSABBBMNWQWLLU-GSVOUGTGSA-N

Synonyms: (2R)-2-hydroxypropanal; (R)-Lactaldehyde; (R)-lactaldehyde; D-2-Hydroxypropionaldehyde; D-2-hydroxy-propionaldehyde; D-2-hydroxypropionaldehyde

KEGG C00937; MetaCyc CPD-358; ChEBI 17167; BiGG lald__D

Formed in:
- NAD + (R)-1,2-Propanediol <=> NADH + H+ + D-Lactaldehyde (rxn02209, EC 1.1.1.77)
- 2-Dehydro-3-deoxy-D-fuconate <=> Pyruvate + D-Lactaldehyde (rxn02210, EC 4.1.2.18)
- Glycerol => H2O + D-Lactaldehyde (rxn15107, EC 4.2.1.30)
- NADP + (R)-1,2-Propanediol <=> NADPH + H+ + D-Lactaldehyde (rxn15346, EC 1.1.1.21, 1.1.1.71)
- NADP + (S)-Propane-1,2-diol <=> NADPH + H+ + D-Lactaldehyde (rxn36052, EC 1.1.1.71)
- NAD + (S)-Propane-1,2-diol <=> NADH + H+ + D-Lactaldehyde (rxn36053, EC 1.1.1.71)
Consumed in:
- H2O + NAD + D-Lactaldehyde => NADH + 2 H+ + D-Lactate (rxn01273, EC 1.2.1.23)
- NAD + D-Lactaldehyde <=> NADH + H+ + 2-Oxopropanal (rxn01831, EC 1.1.1.21, 1.1.1.78)
- NAD + GSH + D-Lactaldehyde <=> NADH + H+ + (R)-S-Lactoylglutathione (rxn02211)
- NADP + D-Lactaldehyde <=> NADPH + H+ + 2-Oxopropanal (rxn15660, EC 1.1.1.283)
- H2O + NADP + D-Lactaldehyde => NADPH + 2 H+ + D-Lactate (rxn36498, EC 1.2.1.5)
- H2O + NADP + D-Lactaldehyde => NADPH + 2 H+ + L-Lactate (rxn36499, EC 1.2.1.5)
- H2O + NAD + D-Lactaldehyde => NADH + 2 H+ + L-Lactate (rxn36500, EC 1.2.1.5)
- H2O + NADP + D-Lactaldehyde => NADPH + Pyruvate + 4 H+ (rxn36501, EC 1.2.1.5)
- H2O + NAD + D-Lactaldehyde => NADH + Pyruvate + 4 H+ (rxn36502, EC 1.2.1.5)
- NAD + CoA + D-Lactaldehyde <=> NADH + H+ + D-lactoyl-CoA (rxn42716)